Reaction: (R)-Indan-1-ol + NAD+ <-> NADH + Indanone (SABIO-RK)

Mesocricetus auratus: carbonyl reductase (NADPH) (EC 1.1.1.184).
  (R)-Indan-1-ol + NAD+ => NADH + Indanone; rate law Michaelis-Menten; recombinant; pH 7, 25 °C; Km((R)-Indan-1-ol) 0.00055 M, Vmax/Km((R)-Indan-1-ol) 1.533 katal M^-1 g^-1, Vmax 0.0008434 katal g^-1, concentration(NAD+) 0.001 M